Pathway figure: Molecular regulation of MSCs during bone formation
Paper: Medication-Related Osteonecrosis of the Jaw: New Insights into Molecular Mechanisms and Cellular Therapeutic Approaches. Thomas Lombard, et al. Stem Cells Int. 2016;2016:8768162. PMC5046039, F2
Text mining of the figure suggests these Homo sapiens genes: IHH, SMO, CSK, RUNX2, PTH, BMPR2, DLX5, APC, CTNNB1, EGF

Caption: Molecular regulation of MSCs during bone formation. (a) Ihh pathway: Indian hedgehog (Ihh) stimulates, directly or indirectly (through the parathyroid hormone-related peptide (PTHrp) synthesis), chondrocytes proliferation and their differentiation into hypertrophic or larger cells. Ihh binds to its receptor Patched (Ptch), which inhibits Smoothened (Smo). The resulting activation of Smo leads to an increase of intracellular concentration of Gli proteins (Gli activator (GliA) and Gli repressor (GliR)) subsequent of the inhibition of their degradation regulated by glycogen synthase kinase (GSK3β), protein kinase A (PKA), and casein kinase (CSK). After translocation into the nucleus, Gli activator could bind to its promoter and stimulate various genes' expression, especially Runx2 [, ]. (b) PTH and PTHrp pathway: parathyroid hormone (PTH) and parathyroid hormone-related (PTHrp) bind to PTH-receptor1 (PTHr1), which is a G protein-coupled receptor that activates adenylate cyclase. This leads to cAMP production, PKA and PKC stimulation, and Runx2 expression. The exact mechanism leading to Runx2 is still unknown. (c) BMP pathway: bone morphogenetic proteins (BMPs) binds to a tetrameric receptor encompassing type I (BMPR1) and type II (BMPR2) receptors that are serine-threonine kinases. The receptor activation induces signal transduction through Smads or mitogen-activated protein kinase (MAPK). Smads are cytoplasmic molecules that are classified into 3 subsets: (1) receptor-regulated Smads (Smads 1, 2, 3, 5, and 8); (2) common-partner Smads (Smad 4); (3) inhibitory Smads (Smads 6, 7). Smads 1, 5, and 8 are activated by phosphorylation induced by BMPs interacting with their receptors. Receptor-regulated phosphorylated Smads are then able to form a dimeric complex with Smad 4 allowing its nuclear translocation. When phosphorylated, Smads 6 and 7 both inhibit Smads 1, 5, and 8 phosphorylation and Smad 4 linking []. In the nucleus, the dimeric Smad complex will induce the target genes expression such as Runx2, distal-less homeobox 5 (Dlx5), and osterix (Osx) which are osteoblastic genes [, ]. (d) Wnt-β catenin canonical pathway: Wnt molecules are involved in multiple cell functions, including osteogenesis. Wnt-1, Wnt-3a, Wnt-4, Wnt-5, Wnt-10b, and Wnt-13, are essential in bone formation []. Wnt binds to its receptor Frizzled (Fzd) and coreceptor, low-density lipoprotein receptor-related protein (Lrp). In absence of binding, dishevelled (Dsh) remains inactivated in the cytoplasm and β catenin can form a complex with GSK3β, adenomatous polyposis coli (APC), and axin that leads to their degradation by ubiquitination. When Wnt binds to its receptor, phosphorylated Dsh induces axin and GSK3β inhibition and thus leads to β-catenin accumulation. β-Catenin is then able to translocate into the nucleus where it drives the target genes expression. (e) MAPK pathway: mitogen-activated protein kinases (MAPKs) are able to phosphorylate and inhibit GSK3β and Smads 1, 5, and 8 activities. They are also able to induce Runx2 and Dlx5 expression. MAPK can be triggered by epithelial growth factor (EGF), fibroblast growth factor (FGF), and BMPs.
